Relations of Homo sapiens UPB1 in Comparative Toxicogenomics Database, through Pathway Commons

UPB1 is affected by 2,3,7,8-tetrachlorodibenzodioxine [PMID 20106945, 21998131]; N-Nitrosopyrrolidine [PMID 32234424]; O-methyleugenol [PMID 32234424]; S-(1,2-dichlorovinyl)-L-cysteine [PMID 35811015]; Vincristine [PMID 23649840]; aflatoxin B1 [PMID 19770486, 20106945, 27153756, 30157460]; all-trans-retinoic acid [PMID 33167477]; benzo[a]pyrene [PMID 20106945, 21839799, 32234424]; birabresib [PMID 35486664]; bisphenol A [PMID 31601247]; cyclosporin A [PMID 20106945, 27989131]; dioxygen [PMID 26516004]; isotretinoin [PMID 20436886]; lipopolysaccharide [PMID 35811015]; methotrexate [PMID 24449571]; nickel atom [PMID 24768652]; obeticholic acid [PMID 27939613]; paracetamol [PMID 18346771, 29067470]; perfluorononanoic acid [PMID 32588087]; permethrin [PMID 37047231]; phenobarbital [PMID 35881160]; tert-butyl hydroperoxide [PMID 29432895]; triclosan [PMID 30510588]; troglitazone [PMID 25572481]; urethane [PMID 28818685].
UPB1 is affected by valproic acid [PMID 29154799].